Possible Homo sapiens genes, matched automatically to the figure's text: GAS5, E2F4, NRAD1, CP, PARP1, STAT1, CYTOR, FEZF1-AS1, HOTAIR, NCK1-DT, NEAT1, PVT1, UCA1, MEST, GPI, ALDOC, ALDOA, MEG3, FALEC, BMI1, EZH2, VHL, GHET1, PRC1, CBL, FAS, CDKN1A, BTG2, BICDL3P, TIMP2, UNC5B-AS1, NDRG2, NCK1

Caption: Schematic representation of mechanisms of apoptosis-related lncRNAs in ovarian cancer. LncRNAs involved in apoptosis of ovarian cancer cells via regulating transcription factors (A), histone modification complexes (B), miRNAs (C), and protein stability (D) are shown. Names of lncRNAs promoting and suppressing apoptosis are shown in blue and red, respectively. In addition, apoptosis-promotive or suppressive functions of lncRNAs are shown in blue or red lines, respectively. Potential apoptosis-associated biological pathways are shown in dotted lines. ABHD11-AS1, abhydrolase domain containing 11 antisense RNA 1; ALDOA, aldolase, fructose-bisphosphate A; ALDOC, aldolase, fructose-bisphosphate C; BMI1, B lymphoma Mo-MLV insertion region 1 homolog; BTG2, B-cell translocation gene 2; CBL, casitas B-lineage lymphoma: CDKN1A, cyclin dependent kinase inhibitor 1A; CP, ceruloplasmin; CYTOR, cytoskeleton regulator RNA; EZH2, enhancer of zeste homolog 2; FALEC, focally amplified long non-coding RNA in epithelial cancer; FEZF1-AS1, fasciculation and elongation protein zeta family zinc finger 1 antisense RNA 1; GAS5, growth arrest-specific 5; GHET1, gastric carcinoma high expressed transcript 1; GPI, glucose-6-phosphate isomerase; H2AK119ub, the ubiquitination at the 119th lysine residue of the histone H2A; H3K27me3, the tri-methylation at the 27th lysine residue of the histone H3; HIF1α, hypoxia-inducible factor 1α; HOTAIR, HOX transcript antisense RNA; MEG3, maternally expressed gene 3; MEST, mesoderm specific transcript; NCK1, non-catalytic region of tyrosine kinase adaptor protein 1; NCK1-DT, NCK1 divergent transcript; NDRG2, n-myc downstream-regulated gene 2; NEAT1, nuclear enriched abundant transcript 1; NF-κB1, nuclear factor kappa B subunit 1; NRAD1, non-coding RNA in the aldehyde dehydrogenase 1A pathway; NRCP, lncRNA ceruloplasmin; PARP1, poly(ADP-ribose) polymerase 1; PVT1, plasmacytoma variant translocation 1; STAT1, signal transducer and activator of transcription 1; TIMP2, tissue inhibitor of metalloproteinase 2; TP73-AS1, tumor protein p73 antisense RNA 1; UCA1, urothelial carcinoma associated 1; UNC5B-AS1, uncoordinated 5 netrin receptor B antisense RNA 1.
Paper: Mechanisms of Apoptosis-Related Long Non-coding RNAs in Ovarian Cancer. Toshihiko Takeiwa, et al. Front Cell Dev Biol. 2021;9:641963. PMC8117355, F1
Pathway figure: Apoptosis-Related Long Non-coding RNAs in Ovarian Cancer
